Schematic representation of the primary and secondary pathways of sulfur assimilation
From Elemental Sulfur to Hydrogen Sulfide in Agricultural Soils and Plants. Laura Olivia Fuentes-Lara, et al. Molecules. 2019 Jun;24(12):2282. PMC6630323, F4

Schematic representation of the primary and secondary pathways of sulfur assimilation. In the primary assimilation pathway (A), APS is reduced to SO3 and subsequently to S2−/H2S, which are assimilated to form the amino acid cysteine [,]. In the secondary pathway (B), SO4 is phosphorylated and converted to 3′-phosphoadenosine 5′-phosphosulfate (PAPS) [,]. Cysteine is a central point for the synthesis of methionine or the production of polysulfanes (C), polysulfides (H), phytochelatins (D), SAM (E), and H2S (F) [,,,,,]. The absorption of sulfur in its gaseous forms is carried out by the stomatal route, directly incorporated into the primary pathway (SO2 and H2S) (G) [], or through the action of carbonic anhydrase (COS) (I) [,].
